Curated chemical-gene interactions, Comparative Toxicogenomics Database
Organism: Homo sapiens

The compound binds to protein:
- CNR1, CNR2 (PMID 27449567)

Compound: (4-methoxy-1-naphthalenyl)(1-pentyl-1H-indol-3-yl)methanone (MeSH C000591713)
